A KEGG ortholog group

## Functional classification
KEGG Orthology (KO) > Not Included in Pathway or Brite > Unclassified: metabolism > Enzymes with EC numbers
Enzymes > 2. Transferases > 2.3  Acyltransferases > 2.3.2  Aminoacyltransferases > 2.3.2.13  this ortholog

Name of this ortholog: protein-glutamine gamma-glutamyltransferase
KEGG ortholog K00686
Symbol: tgl
EC: 2.3.2.13

## Genes in model organisms
Bacillus subtilis subsp. subtilis 168: tgl

## Cross-references
GO: 0003810

## References
Fernandes CG et al. Structural and Functional Characterization of an Ancient Bacterial Transglutaminase Sheds Light on the Minimal Requirements for Protein Cross-Linking. Biochemistry 54:5723-34 (2015) doi:10.1021/acs.biochem.5b00661
